Aif1 (MGI:MGI:1343098)
Organism: Mus musculus
Type: Gene Ontology causal activity model

Annotated activities:
- Aif1 acts causally upstream of or within actin filament bundle assembly [direct assay: PMID 14756805]
- Aif1 has protein binding [physical interaction: PMID 14756805]
- Aif1 has protein binding; input Lcp1 [physical interaction: PMID 14756805]
Other statements:
- Aif1 (located in actin filament (part of microglial cell)) [direct assay: PMID 14756805]
- Aif1 (located in cytoplasm (part of microglial cell)) [direct assay: PMID 14756805]
- Aif1 (located in phagocytic cup (part of microglial cell)) [direct assay: PMID 14756805]
- Aif1 (located in ruffle (part of microglial cell)) [direct assay: PMID 14756805]